Nucleotides and nucleic acids in an organism that the file does not name
Subsystem of Published model iMP429_fixed, a genome-scale metabolic model of an organism that the file does not name. It holds 1 reaction and 3 genes.
The model file names no subsystems; reactions are grouped by the subsystem or pathway that their identifiers have in BiGG, VMH, KEGG or MetaCyc, so a group may be only a fragment of its pathway.

- proton + Nebularine + hydrogenphosphate <-> Purine + alpha-D-Ribose 1-phosphate in the cytosol. purine nucleoside phosphorylase nebularine (EC 2.4.2.1), encoded by stu0941 or stu1113 or stu1117.